RHEA:88399: undecanoyl-CoA + L-tyrosine = N-(undecanoyl)-L-tyrosine + CoA + H(+)

Left side:
- undecanoyl-CoA [undecanoyl-CoA(4−)]: CHEBI:77547; formula C32H52N7O17P3S, charge -4; SMILES CCCCCCCCCCC(=O)SCCNC(=O)CCNC(=O)[C@H](O)C(C)(C)COP(=O)([O-])OP(=O)([O-])OC[C@H]1O[C@@H](n2cnc3c(N)ncnc32)[C@H](O)[C@@H]1OP(=O)([O-])[O-]
- L-tyrosine [L-tyrosine zwitterion]: CHEBI:58315; formula C9H11NO3, charge 0; SMILES [NH3+][C@@H](Cc1ccc(O)cc1)C(=O)[O-]
Right side:
- N-(undecanoyl)-L-tyrosine [N-(undecanoyl)-L-tyrosine(1-)]: CHEBI:747639; formula C20H30NO4, charge -1
- CoA [coenzyme A(4−)]: CHEBI:57287; formula C21H32N7O16P3S, charge -4; SMILES CC(C)(COP(=O)([O-])OP(=O)([O-])OC[C@H]1O[C@@H](n2cnc3c(N)ncnc32)[C@H](O)[C@@H]1OP(=O)([O-])[O-])[C@@H](O)C(=O)NCCC(=O)NCCS
- H(+) [hydron]: CHEBI:15378; formula H, charge 1; SMILES [H+]
Status: approved, chemically balanced.
Specific form of: a fatty acyl-CoA + L-tyrosine = an N-(fatty acyl)-L-tyrosine + CoA + H(+) (RHEA:88235)

Literature: PMID:37328106, PMID:34099916
